3-(cis-5,6-dihydroxycyclohexa-1,3-dien-1-yl)propanoate dehydrogenase
Rhea reaction RHEA:25066

Enzyme classification: EC 1.3.1.87, 3-(cis-5,6-dihydroxycyclohexa-1,3-dien-1-yl)propanoate dehydrogenase
Equation: (2E)-3-(cis-5,6-dihydroxycyclohexa-1,3-dien-1-yl)prop-2-enoate + NAD(+) = (2E)-3-(2,3-dihydroxyphenyl)prop-2-enoate + NADH + H(+)
Left side:
- (2E)-3-(cis-5,6-dihydroxycyclohexa-1,3-dien-1-yl)prop-2-enoate [(E)-3-[(5S,6R)-5,6-dihydroxycyclohexa-1,3-dienyl]acrylate]: CHEBI:61451; formula C9H9O4, charge -1; SMILES O=C([O-])/C=C/C1=CC=C[C@H](O)[C@@H]1O
- NAD(+) [NAD(1−)]: CHEBI:57540; formula C21H26N7O14P2, charge -1; SMILES NC(=O)c1ccc[n+]([C@@H]2O[C@H](COP(=O)([O-])OP(=O)([O-])OC[C@H]3O[C@@H](n4cnc5c(N)ncnc54)[C@H](O)[C@@H]3O)[C@@H](O)[C@H]2O)c1
Right side:
- (2E)-3-(2,3-dihydroxyphenyl)prop-2-enoate [2,3-dihydroxy-trans-cinnamate]: CHEBI:58642; formula C9H7O4, charge -1; SMILES O=C([O-])/C=C/c1cccc(O)c1O
- NADH [NADH(2−)]: CHEBI:57945; formula C21H27N7O14P2, charge -2; SMILES NC(=O)C1=CN([C@@H]2O[C@H](COP(=O)([O-])OP(=O)([O-])OC[C@H]3O[C@@H](n4cnc5c(N)ncnc54)[C@H](O)[C@@H]3O)[C@@H](O)[C@H]2O)C=CC1
- H(+) [hydron]: CHEBI:15378; formula H, charge 1; SMILES [H+]
Reaction SMILES (left to right): O=C([O-])/C=C/C1=CC=C[C@H](O)[C@@H]1O.NC(=O)C1=CC=C[N+]([C@@H]2O[C@H](COP(=O)([O-])OP(=O)([O-])OC[C@H]3O[C@@H](N4C=NC5=C4N=CN=C5N)[C@H](O)[C@@H]3O)[C@@H](O)[C@H]2O)=C1>>O=C([O-])/C=C/C1=C(O)C(O)=CC=C1.NC(=O)C1=CN([C@@H]2O[C@H](COP(=O)([O-])OP(=O)([O-])OC[C@H]3O[C@@H](N4C=NC5=C4N=CN=C5N)[C@H](O)[C@@H]3O)[C@@H](O)[C@H]2O)C=CC1.[H+]
Status: approved, chemically balanced.
Gene Ontology function: GO:0018498 2,3-dihydroxy-2,3-dihydro-phenylpropionate dehydrogenase activity
Cross-references: EcoCyc RXN-12071; MetaCyc RXN-12071; KEGG R06785

Enzymes curated in Swiss-Prot (20 proteins, 20 organisms):
- Escherichia coli: hcaB, 3-phenylpropionate-dihydrodiol/cinnamic acid-dihydrodiol dehydrogenase (P0CI32; experimental; PMID:9603882)
- Escherichia coli (strain K12): hcaB, 3-phenylpropionate-dihydrodiol/cinnamic acid-dihydrodiol dehydrogenase (P0CI31; experimental; PMID:9603882)
- Escherichia coli (strain 55989 / EAEC): hcaB, 3-phenylpropionate-dihydrodiol/cinnamic acid-dihydrodiol dehydrogenase (B7LDD3; by sequence model)
- Escherichia coli (strain ATCC 8739 / DSM 1576 / NBRC 3972 / NCIMB 8545 / WDCM 00012 / Crooks): hcaB, 3-phenylpropionate-dihydrodiol/cinnamic acid-dihydrodiol dehydrogenase (B1IVT6; by sequence model)
- Escherichia coli (strain K12 / DH10B): hcaB, 3-phenylpropionate-dihydrodiol/cinnamic acid-dihydrodiol dehydrogenase (B1XB16; by sequence model)
- Escherichia coli (strain K12 / MC4100 / BW2952): hcaB, 3-phenylpropionate-dihydrodiol/cinnamic acid-dihydrodiol dehydrogenase (C4ZXB6; by sequence model)
- Escherichia coli (strain SE11): hcaB, 3-phenylpropionate-dihydrodiol/cinnamic acid-dihydrodiol dehydrogenase (B6I5B4; by sequence model)
- Escherichia coli (strain SMS-3-5 / SECEC): hcaB, 3-phenylpropionate-dihydrodiol/cinnamic acid-dihydrodiol dehydrogenase (B1LNJ7; by sequence model)
- Escherichia coli O139:H28 (strain E24377A / ETEC): hcaB, 3-phenylpropionate-dihydrodiol/cinnamic acid-dihydrodiol dehydrogenase (A7ZPY4; by sequence model)
- Escherichia coli O157:H7: hcaB, 3-phenylpropionate-dihydrodiol/cinnamic acid-dihydrodiol dehydrogenase (Q8XA72; by sequence model)
- Escherichia coli O157:H7 (strain EC4115 / EHEC): hcaB, 3-phenylpropionate-dihydrodiol/cinnamic acid-dihydrodiol dehydrogenase (B5Z114; by sequence model)
- Escherichia coli O17:K52:H18 (strain UMN026 / ExPEC): hcaB, 3-phenylpropionate-dihydrodiol/cinnamic acid-dihydrodiol dehydrogenase (B7N6C8; by sequence model)
- Escherichia coli O7:K1 (strain IAI39 / ExPEC): hcaB, 3-phenylpropionate-dihydrodiol/cinnamic acid-dihydrodiol dehydrogenase (B7NRJ0; by sequence model)
- Escherichia coli O8 (strain IAI1): hcaB, 3-phenylpropionate-dihydrodiol/cinnamic acid-dihydrodiol dehydrogenase (B7M7P4; by sequence model)
- Escherichia coli O9:H4 (strain HS): hcaB, 3-phenylpropionate-dihydrodiol/cinnamic acid-dihydrodiol dehydrogenase (A8A347; by sequence model)
- Photorhabdus laumondii subsp. laumondii (strain DSM 15139 / CIP 105565 / TT01) (Photorhabdus luminescens subsp. laumondii): hcaB, 3-phenylpropionate-dihydrodiol/cinnamic acid-dihydrodiol dehydrogenase (Q7N4V7; by sequence model)
- Shigella boydii serotype 4 (strain Sb227): hcaB, 3-phenylpropionate-dihydrodiol/cinnamic acid-dihydrodiol dehydrogenase (Q31XU9; by sequence model)
- Shigella flexneri: hcaB, 3-phenylpropionate-dihydrodiol/cinnamic acid-dihydrodiol dehydrogenase (Q83QJ8; by sequence model)
- Shigella flexneri serotype 5b (strain 8401): hcaB, 3-phenylpropionate-dihydrodiol/cinnamic acid-dihydrodiol dehydrogenase (Q0T1X8; by sequence model)
- Shigella sonnei (strain Ss046): hcaB, 3-phenylpropionate-dihydrodiol/cinnamic acid-dihydrodiol dehydrogenase (Q3YZ12; by sequence model)

Literature: PMID:9603882
